# Transferred to 1.18.1.2
EC 1.6.99.4
Class: Oxidoreductases > Acting on NADH or NADPH > With unknown physiological acceptors

## Comment
* Transferred entry: nitrite reductase. Now EC 1.18.1.2, ferredoxin-NADP+ reductase

## History
* EC 1.6.99.4 created 1965, deleted 1972
